Organism: Homo sapiens

Regulation collected from pathway and interaction resources:
Binding partners, no direction known: SLC3A2 [HINT, HPRD; PMID 38582862, 38589439, 15458438]

Intercellular roles and location: cell surface, extracellular, intracellular, plasma membrane, receptor, transmembrane, transporter

Target: SLC7A10
Identifier: Q9NS82
Protein name: Asc-type amino acid transporter 1